IDH1 (Homo sapiens): relations recorded in PathBank
Pathway Commons derived these pairs by rule from the database's reactions. Any PMIDs belong to those reactions, and may not test the pair.

IDH1 catalyses a step that follows the step catalysed by GOT2 [PMID 754189, 1973834, 3346220, 6930651, 9866202, 15189131 and 1 more].
IDH1 catalyses a step that precedes the step catalysed by AADAT [PMID 12126930, 15173171, 18620547]; ABAT [PMID 7721088, 7851425, 9866202, 10407778, 11238307, 15173171 and 2 more]; BCAT1 [PMID 319948, 894284, 3003502, 4436326, 5114531, 6933702 and 5 more]; GOT1 [PMID 319948, 894284, 2225456, 2241899, 3003502, 3346220 and 11 more]; GPT [PMID 319948, 894284, 1931970, 3003502, 4436326, 5114531 and 5 more]; GPT2 [PMID 319948, 894284, 3003502, 4436326, 5114531, 9866202 and 4 more]; PSAT1 [PMID 12633500, 15173171]; TAT [PMID 1973834, 6128088, 7999802, 9866202, 10521434, 11083877 and 5 more].